CCRL2: pathway-derived functional interactions
Reactome functional interaction network. Organism: Homo sapiens.

CCRL2 is functionally linked, without direction, to [same complex, shared input] CCL19.